ModelSEED biochemistry: compounds

5-Amino-4-imidazolecarboxyamide (cpd02506): formula C4H6N4O, charge 0, mass 126.0; SMILES NC(=O)c1[nH]cnc1N; InChIKey DVNYTAVYBRSTGK-UHFFFAOYSA-N; synonyms 1H-imidazole-4-carboxamide, 5-amino-; 4-amino-5-carbamoylimidazole; 4-amino-5-imidazolecarboxamide; 5(4)-amino-4(5)-imidazolecarboxamide; 5-amino-1H-imidazole-4-carboxamide; 5-aminoimidazole-4-carboxamide; KEGG C04051; MetaCyc CPD-3762; ChEBI 2030; reaction: PRPP + 5-Amino-4-imidazolecarboxyamide => PPi + AICAR (rxn03039)
(9Z,11E)-Octadecadienoic acid (cpd02510): formula C18H31O2, charge -1, mass 279.0; SMILES CCCCCC/C=C/C=C\CCCCCCCC(=O)[O-]; InChIKey JBYXPOFIGCOSSB-GOJKSUSPSA-M; synonyms (9Z,11E)-octadeca-9,11-dienoate; (9Z,11E)-octadecadienoate; 9,11-linoleic acid; 9-cis,11-trans-Octadecadienoate; 9-cis,11-trans-octadecadienoate; 9Z,11E-CLA (conjugated linoleic acid); bovinic acid; rumenic acid; KEGG C04056; MetaCyc 9-CIS11-TRANS-OCTADECADIENOATE; ChEBI 17539; reaction: Linoleate <=> (9Z,11E)-Octadecadienoic acid (rxn02591)
D-myo-Inositol 4,5-bisphosphate (cpd02514): formula C6H10O12P2, charge -4, mass 338.0; SMILES O=P([O-])([O-])O[C@@H]1[C@@H](O)[C@H](O)[C@H](O)[C@H](O)[C@H]1OP(=O)([O-])[O-]; InChIKey MCKAJXMRULSUKI-UZAAGFTCSA-J; synonyms 1-D-myo-inositol (4,5)-bisphosphate; D-myo-inositol (4,5)-bisphosphate; I(4,5)P2; Ins(4,5)P2; KEGG C04064; MetaCyc CPD-193; reaction: ATP + D-myo-Inositol 4,5-bisphosphate <=> ADP + H+ + Ins(1,4,5)P3 (rxn21251)
Diethyl oxalpropionate (cpd02515): formula C9H14O5, charge 0, mass 202.0; SMILES CCOC(=O)C(=O)C(C)C(=O)OCC; InChIKey OQOCQBJWOCRPQY-UHFFFAOYSA-N; synonyms Butanedioic acid, 2-methyl-3-oxo-, 1,4-diethyl ester; Diethyl 2-methyl-3-oxosuccinate; Diethyl 2-methyloxosuccinate; Diethyl 3-methyl-2-oxosuccinate; Diethyl methyloxobutanedioate; Ethyl alpha-ethoxalylpropionate; diethyl 2-methyl-3-oxobutanedioate; diethyl 2-methyl-3-oxosuccinate; KEGG C04067; MetaCyc DIETHYL-2-METHYL-3-OXOSUCCINATE; ChEBI 16879; reaction: NADP + Diethyl (2R,3R)-2-methyl-3-hydroxysuccinate <=> NADPH + H+ + Diethyl oxalpropionate (rxn03045)
Flavonol 3-O-D-xylosylglucoside (cpd02516): formula C26H28O12, charge 0, mass 532.0; SMILES O=c1c(O[C@@H]2O[C@H](CO[C@@H]3OC[C@@H](O)[C@H](O)[C@H]3O)[C@@H](O)[C@H](O)[C@H]2O)c(-c2ccccc2)oc2ccccc12; InChIKey QBUWNMMELNULIT-UBXNXWJWSA-N; KEGG C04068
Guanidinoethyl methyl phosphate (cpd02519): formula C4H12N3O4P, charge 0, mass 197.0; SMILES COP(=O)([O-])OCC[NH+]=C(N)N; InChIKey PTALSLHNZQRENZ-UHFFFAOYSA-N; synonyms 2-(hydroxy-methoxy-phosphinoyl)oxyethylaminoformamidine; 2-{[amino(iminio)methyl]amino}ethyl methyl phosphate; KEGG C04071; MetaCyc GUANIDINOETHYL-METHYL-PHOSPHATE; ChEBI 58042; reaction: ATP + Guanidinoethyl methyl phosphate <=> ADP + H+ + N'-Phosphoguanidinoethyl methyl phosphate (rxn03046)
Isoflavone 7-O-beta-D-glucoside (cpd02520): formula C21H20O8, charge 0, mass 400.0; SMILES O=c1c(-c2ccccc2)coc2cc(O[C@@H]3O[C@H](CO)[C@@H](O)[C@H](O)[C@H]3O)ccc12; InChIKey CHVBPFQVSIWBOU-QNDFHXLGSA-N; KEGG C04074; reaction: UDP-glucose + Isoflavone => UDP + Isoflavone 7-O-beta-D-glucoside (rxn05076)
2-Aminoadipate 6-semialdehyde (cpd02522): formula C6H11NO3, charge 0, mass 145.0; SMILES [NH3+][C@@H](CCCC=O)C(=O)[O-]; InChIKey GFXYTQPNNXGICT-YFKPBYRVSA-N; synonyms (2S)-2-ammonio-6-oxohexanoate; (2S)-2-azaniumyl-6-oxohexanoate; (S)-2-amino-6-oxohexanoate; (S)-2-aminoadipate 6-semialdehyde; (S)-2-Amino-6-oxohexanoate; 2-aminoadipate semialdehyde; 2-aminoadipate-6-semialdehyde; Allysine; KEGG C04076; MetaCyc ALLYSINE; ChEBI 58321; BiGG L2aadp6sa; obsolete
Vitamin U (cpd02523): formula C6H14ClNO2S, charge 0, mass 35.0; SMILES C[S+](C)CC[C@H]([NH3+])C(=O)[O-].[Cl-]; InChIKey MYGVPKMVGSXPCQ-JEDNCBNOSA-N; synonyms Methylmethionine sulfonium chloride; Methylmethionine sulfonium salt; KEGG C04078
N-Hydroxy-4-acetylaminobiphenyl (cpd02525): formula C14H13NO2, charge 0, mass 227.0; SMILES CC(=O)N(O)c1ccc(-c2ccccc2)cc1; InChIKey UNHSJQXRZCIATF-UHFFFAOYSA-N; synonyms N-hydroxy-N-(4-phenylphenyl)-acetamide; N-(4-biphenylyl)acetohydroxamic acid; N-([1,1'-biphenyl]-4-yl)-N-hydroxyacetamide; N-4-Biphenylylacetohydroxamic acid; N-Acetyl-4-biphenylhydroxylamine; N-Hydroxy-4-acetamidobiphenyl; N-Hydroxy-4-acetamidodiphenyl; N-Hydroxy-N-4-biphenylacetamide; KEGG C04081; MetaCyc N-HYDROXY-4-ACETYLAMINONBIPHENYL; ChEBI 16434; reaction: N-Hydroxy-4-acetylaminobiphenyl <=> N-Acetoxy-4-aminobiphenyl (rxn02978)
20-Hydroxy-3-oxopregn-4-en-21-al (cpd02538): formula C21H30O3, charge 0, mass 330.0; SMILES C[C@]12CC[C@H]3[C@@H](CCC4=CC(=O)CC[C@@]43C)[C@@H]1CC[C@@H]2C(O)C=O; InChIKey HIXLXYQKUSOMDM-FYGMKCHKSA-N; KEGG C04108; MetaCyc 20-HYDROXY-3-OXOPREGN-4-EN-21-AL; ChEBI 15690; reaction: DOC <=> 20-Hydroxy-3-oxopregn-4-en-21-al (rxn02907)
3-(Phosphoacetylamido)-L-alanine (cpd02541): formula C5H9N2O7P, charge -2, mass 241.0; SMILES [NH3+][C@@H](CNC(=O)COP(=O)([O-])[O-])C(=O)[O-]; InChIKey JSJJKZQTMZKNCS-VKHMYHEASA-L; KEGG C04111
(S)-1-Aminopropan-2-yl phosphate (cpd02549): formula C3H9NO4P, charge -1, mass 155.0; SMILES C[C@@H](C[NH3+])OP(=O)([O-])[O-]; InChIKey YBOLZUJJGUZUDC-VKHMYHEASA-M; synonyms L-1-Aminopropan-2-ol O-phosphate; KEGG C04126
Methyl 2-diazoacetamidohexanoate (cpd02550): formula C9H16N3O3, charge 1, mass 214.0; SMILES CCCCC([N+]#N)(NC(C)=O)C(=O)OC; InChIKey RTAWYPPHIMOINL-UHFFFAOYSA-O; KEGG C04130
N-Acetyl-D-glucosamine 6-sulfate (cpd02551): formula C8H14NO9S, charge -1, mass 300.0; SMILES CC(=O)N[C@H]1C(O)O[C@H](COS(=O)(=O)[O-])[C@@H](O)[C@@H]1O; InChIKey WJFVEEAIYIOATH-RTRLPJTCSA-M; KEGG C04132; MetaCyc CPD-13665; reaction: H2O + 4-deoxy-beta-D-delta4-GlcAp-(1->3)-D-GlcNAc6S <=> 5-Dehydro-4-deoxy-D-glucuronate + N-Acetyl-D-glucosamine 6-sulfate (rxn45481)
alpha-D-Glucosyl-(1,3)-D-mannose (cpd02558): formula C12H22O11, charge 0, mass 342.0; SMILES OC[C@H]1O[C@H](O[C@@H]2[C@H](O)[C@H](O)O[C@H](CO)[C@H]2O)[C@H](O)[C@@H](O)[C@@H]1O; InChIKey QIGJYVCQYDKYDW-WPMDEUETSA-N; KEGG C04147; BiGG glc1man
alpha-N-Phenylacetyl-L-glutamine (cpd02559): formula C13H15N2O4, charge -1, mass 263.0; SMILES NC(=O)CC[C@H](NC(=O)Cc1ccccc1)C(=O)[O-]; InChIKey JFLIEFSWGNOPJJ-JTQLQIEISA-M; synonyms (2S)-5-amino-5-oxo-2-[(phenylacetyl)amino]pentanoate; N2-phenylacetyl-L-glutamine; N(2)-(phenylacetyl)-L-glutaminate; N(2)-phenylacetyl-L-glutaminate anion; N(2)-phenylacetyl-L-glutaminate(1-); N(2)-phenylacetyl-L-glutamine; N2-(2-Phenylacetyl)-L-glutamine; Phenylacetylglutamine; KEGG C04148, C05597; MetaCyc CPD-1097; ChEBI 58310; BiGG pheacgln; reaction: L-Glutamine + Phenylacetyl-CoA <=> CoA + H+ + alpha-N-Phenylacetyl-L-glutamine (rxn01878)
(+)-Neomenthyl O-beta-D-glucoside (cpd02562): formula C16H30O6, charge 0, mass 318.0; SMILES CC(C)[C@@H]1CC[C@@H](C)C[C@@H]1O[C@@H]1O[C@H](CO)[C@@H](O)[C@H](O)[C@H]1O; InChIKey GZSDZJZIZBGBON-YRDUFCKGSA-N; KEGG C04165
(+/-)-6-Hydroxy-3-oxo-alpha-ionol (cpd02563): formula C13H20O3, charge 0, mass 224.0; SMILES CC1=CC(=O)CC(C)(C)C1(O)/C=C/C(C)O; InChIKey KPQMCAKZRXOZLB-AATRIKPKSA-N; synonyms Vomifoliol; KEGG C04166; reaction: NAD + (+/-)-6-Hydroxy-3-oxo-alpha-ionol <=> NADH + H+ + (+/-)-6-Hydroxy-3-oxo-alpha-ionone (rxn03053)
(+)-13alpha-Tigloyloxylupanine (cpd02565): formula C20H31N2O3, charge 1, mass 346.0; SMILES C/C=C(\C)C(=O)O[C@H]1CC[NH+]2C[C@@H]3C[C@H](CN4C(=O)CCC[C@H]34)[C@@H]2C1; InChIKey UPVPJQNTGLTBPC-ILQGDWHLSA-O; synonyms 13-(2-Methylcrotonoyl)oxylupanine; 13-(2-Methylcrotonoyl)oxylupinine; 13-(2-methylcrotonoyl)oxylupinine; KEGG C04170; reaction: 13-Hydroxylupinine + Tiglyl-CoA <=> CoA + (+)-13alpha-Tigloyloxylupanine (rxn02935)
2-Deoxy-D-ribose 1,5-bisphosphate (cpd02567): formula C5H8O10P2, charge -4, mass 292.0; SMILES O=P([O-])([O-])OC[C@H]1O[C@H](OP(=O)([O-])[O-])C[C@@H]1O; InChIKey GBXLSZYXQQKEER-VPENINKCSA-J; KEGG C04175
5-Methyldeoxycytidine diphosphate (cpd02573): formula C10H14N3O10P2, charge -3, mass 399.0; SMILES Cc1cn([C@H]2C[C@H](O)[C@@H](COP(=O)([O-])OP(=O)([O-])[O-])O2)c(=O)nc1N; InChIKey SHFOWZBOBJJZAP-XLPZGREQSA-K; synonyms 2'-deoxy-5-methyl-5'-O-[(phosphonatooxy)phosphinato]cytidine; 2'-deoxy-5-methylycytidine diphosphate; KEGG C04187; MetaCyc CPD-1110; ChEBI 58541; reaction: ATP + Deoxy-5-methylcytidylate <=> ADP + 5-Methyldeoxycytidine diphosphate (rxn02957)
Dihydrostreptomycin 3''-phosphate (cpd02575): formula C21H43N7O15P, charge 1, mass 665.0; SMILES C[NH2+][C@@H]1[C@H](O[C@H]2[C@H](O[C@H]3[C@H](O)[C@@H](O)[C@H]([NH+]=C(N)N)[C@@H](O)[C@@H]3[NH+]=C(N)N)O[C@@H](C)[C@]2(O)CO)O[C@@H](CO)[C@H](O)[C@H]1OP(=O)([O-])[O-]; InChIKey ISHZQVDNXXXTHD-GOUKQLAUSA-O; KEGG C04191
Flavonol 3-O-D-xylosylgalactoside (cpd02576): formula C26H28O12, charge 0, mass 532.0; SMILES O=c1c(O[C@@H]2O[C@H](CO[C@@H]3OC[C@@H](O)[C@H](O)[C@H]3O)[C@H](O)[C@H](O)[C@H]2O)c(-c2ccccc2)oc2ccccc12; InChIKey QBUWNMMELNULIT-SPIUOQJESA-N; KEGG C04193
Flavonol 3-O-[beta-L-rhamnosyl-(1->6)-beta-D-glucoside] (cpd02577): formula C27H32O15, charge 0, mass 596.0; reaction: UDP-L-rhamnose + Flavonol 3-O-D-glucoside <=> UDP + Flavonol 3-O-[beta-L-rhamnosyl-(1->6)-beta-D-glucoside] (rxn02736)
L-Tyrosine methyl ester 4-sulfate (cpd02580): formula C10H13NO6S, charge 0, mass 274.0; SMILES COC(=O)[C@@H]([NH3+])Cc1ccc(OS(=O)(=O)[O-])cc1; InChIKey VBDFIILFQPTRLI-VIFPVBQESA-N; synonyms L-tyrosine methyl ester 4-sulfate anion; methyl O-sulfonato-L-tyrosinate; KEGG C04201; MetaCyc L-TYROSINE-METHYL-ESTER-4-SULFATE; ChEBI 58377; reaction: Adenosine 3-5-bisphosphate + H+ + L-Tyrosine methyl ester 4-sulfate => 3-phosphoadenylylsulfate + L-Tyrosine methyl ester (rxn02941)
N-(3,4-Dichlorophenyl)-malonamate (cpd02583): formula C9H6Cl2NO3, charge -1, mass 246.0; SMILES O=C([O-])CC(=O)Nc1ccc(Cl)c(Cl)c1; InChIKey JEFJREKVJYACNK-UHFFFAOYSA-M; synonyms 3-(3,4-dichlorophenyl)amino-3-oxo-propanoic acid; 3-[(3,4-dichlorophenyl)amino]-3-oxopropanoate; N-(3,4-dichlorophenyl)malonamate; KEGG C04205; MetaCyc N-34-DICHLOROPHENYLMALONATE; ChEBI 17318; reaction: Malonyl-CoA + 3,4-Dichloroaniline <=> CoA + N-(3,4-Dichlorophenyl)-malonamate (rxn02843)
N-Benzoyl-4-O-methoxyanthranilate (cpd02585): formula C15H12NO4, charge -1, mass 270.0; SMILES COc1ccc(C(=O)[O-])c(NC(=O)c2ccccc2)c1; InChIKey NZSBJWOTLHVBNU-UHFFFAOYSA-M; synonyms 2-(benzoylamino)-4-methoxybenzoate; 2-benzamido-4-methoxybenzoate; N-benzoyl-4-methoxyanthranilate; N-Benzoyl-4-methoxyanthranilate; KEGG C04208; MetaCyc N-BENZOYL-4-METHOXYANTHRANILATE; ChEBI 36564; reaction: S-Adenosyl-L-methionine + N-Benzoyl-4-hydroxyanthranilate <=> S-Adenosyl-homocysteine + H+ + N-Benzoyl-4-O-methoxyanthranilate (rxn03058)
N3-Oxalyl-L-2,3-diaminopropanoate (cpd02586): formula C5H8N2O5, charge 0, mass 175.0; SMILES [NH3+][C@@H](CNC(=[OH+])C(=O)[O-])C(=O)[O-]; InChIKey NEEQFPMRODQIKX-REOHCLBHSA-N; synonyms (2S)-2-ammonio-3-[(carboxylatocarbonyl)amino]propanoate; (2S)-2-azaniumyl-3-(carboxylatoformamido)propanoate; (2S)-2-azaniumyl-3-[(carboxylatocarbonyl)amino]propanoate; 3-(Carboxycarbonylamino)-L-alanine; N-3-oxalyl-L-2,3-diaminopropanoate; N3-oxalyl-L-2,3-diaminopropionic acid; L-alpha-Amino-beta-oxalylaminopropionic acid; L-alpha-amino-beta-oxalylaminopropionic acid; KEGG C04209; MetaCyc N3-OXALYL-L-23-DIAMINOPROPANOATE; ChEBI 57758; reaction: H+ + Oxalyl-CoA + L-2,3-Diaminopropionate <=> CoA + N3-Oxalyl-L-2,3-diaminopropanoate (rxn02940)
N5-(L-1-Carboxyethyl)-L-ornithine (cpd02587): formula C8H16N2O4, charge 0, mass 204.0; SMILES C[C@H]([NH2+]CCC[C@H]([NH3+])C(=O)[O-])C(=O)[O-]; InChIKey DEGCDQUOHKYOQM-WDSKDSINSA-N; synonyms (2S)-2-azaniumyl-5-{[(1S)-1-carboxylatoethyl]azaniumyl}pentanoate; N(5)-(L-1-carboxyethyl)-L-ornithine zwitterion; N(5)-[1(S)-1-carboxyethyl]-L-ornithine; KEGG C04210; MetaCyc CPD-307; ChEBI 57889; reaction: H2O + NADP + N5-(L-1-Carboxyethyl)-L-ornithine <=> NADPH + Pyruvate + Ornithine + H+ (rxn00466)